EC 1.1.1.210, 3beta(or 20alpha)-hydroxysteroid dehydrogenase (SABIO-RK enzyme)
Other names: 3beta(or 20alpha)-hydroxysteroid:NADP+ oxidoreductase; progesterone reductase; dehydrogenase, 3beta,20alpha-hydroxy steroid; 3beta,20alpha-hydroxysteroid oxidoreductase
Class: Oxidoreductases > Acting on the CH-OH group of donors > With NAD(+) or NADP(+) as acceptor

Reactions measured:
- H+ + NADPH + 5alpha-Androstane-17beta-ol-3-one <-> NADP+ + 5alpha-Androstan-3beta,17beta-diol
- NAD+ + 5alpha-Androstane-3alpha-ol-17-one <-> NADH + H+ + 5alpha-Androstane-3,17-dione
- NAD+ + Epiandrosterone <-> NADH + H+ + 5alpha-Androstane-3,17-dione
- NAD+ + 3alpha-Hydroxy-5beta-androstan-17-one <-> NADH + H+ + 5beta-Androstane-3,17-dione
- NAD+ + 5alpha-Androstane-17beta-ol-3-one <-> NADH + H+ + 5alpha-Androstane-3,17-dione
- NAD+ + 3beta-Hydroxy-5beta-androstan-17-one <-> NADH + H+ + 5beta-Androstane-3,17-dione
- NAD+ + Estradiol-17beta <-> NADH + H+ + Estrone
- NAD+ + Testosterone <-> NADH + H+ + Androst-4-ene-3,17-dione
- NAD+ + 20alpha-Hydroxy-4-pregnen-3-one <-> NADH + H+ + Progesterone
- H+ + NADPH + 5beta-Androstane-17beta-ol-3-one <-> NADP+ + 5beta-Androstane-3alpha,17beta-diol